Text mining of the figure suggests these Homo sapiens genes: ACTB, SYNE2, ACTA2, ACTG2, SYNE1, ACTA1, ACTC1, ACTG1

Caption: Proposed pathway illustrating the interplay between FAK and nesprins. In corneal epithelial cells, although expression of FAK is unaltered by topographic cues, expression of SYNE1/2 (Nesprin1/2) is differentially altered. Importantly, knockdown of FAK led to the suppressed expression of SYNE1 accompanied by an elevated expression of SYNE2. Our results suggest a role for SYNE2 in facilitating cell adhesion in the event of FAK knockdown.
Paper: Focal adhesion kinase knockdown modulates the response of human corneal epithelial cells to topographic cues. Britta Dreier, et al. Acta Biomater. ;8(12):4285-4294. PMC3634558, F8
Pathway figure: Proposed pathway illustrating the interplay between FAK and nesprins
